EC 2.4.1.25: 4-alpha-glucanotransferase (BRENDA) (part 8 of 9)
Reaction: Transfers a segment of a (1->4)-alpha-D-glucan to a new position in an acceptor, which may be glucose or a (1->4)-alpha-D-glucan

Protein in Escherichia coli ML 308: Ml 308 [Kitahata 1989a, Kitahata 1989b]
Substrates and products in Escherichia coli ML 308: maltodextrin + maltodextrin -> maltooligosaccharides [Kitahata 1989a]; maltopentaitol -> maltohexaitol + ? [Kitahata 1989a]; maltosylsucrose -> ? [Kitahata 1989a]; maltotetraitol -> maltopentaitol + ? [Kitahata 1989a]; does not act on maltitol, maltotriitol, glucosylsucrose, isomaltose, panose, isopanose or isomaltosylmaltose, enzyme does not catalyze hydrolytic action on maltotetraitol, maltopentaitol or maltosylsucrose, sorbitol and maltitol are not produced [Kitahata 1989a]; strain ML308, D-glucose, D-mannose, methyl-alpha-D-glucoside, phenyl-alpha-D-glucoside, methyl-alpha-D-mannoside and cellobiose have no activity as acceptors [Kitahata 1989b]; D-galactose, sugar alcohols such as sorbitol and xylitol and glycerol are not effective as acceptors [Kitahata 1989b]; starch + 2-deoxy-D-glucose -> ? [Kitahata 1989b]; starch + D-glucose -> oligosaccharides [Kitahata 1989b]; starch + methyl-alpha-D-glucoside -> ? [Kitahata 1989b]

Protein in Corynebacterium glutamicum DSM 20300: Cgl2297 (Q8NNA7) [Tumhom 2018, Marecek 2021, Leoni 2021, Ngawiset 2023, Krusong 2022]
Substrates and products in Corynebacterium glutamicum DSM 20300: maltotriose + glycosyl acceptor -> maltose + D-glucose + maltooligosaccharides (the wild type enzyme prefers maltotriose for disproportionation reaction) [Tumhom 2018]; pea starch + glycosyl acceptor -> large-ring cyclodextrins [Tumhom 2018]; maltose, maltotriose, maltotetraose, and beta-cyclodextrin substrate binding enzyme structures, analysis and docking, overview [Marecek 2021]; amylomaltases (4-alpha-glucanotransferases) are enzymes which can perform a double-step catalytic process, resulting in a transglycosylation reaction. They hydrolyse glucosidic bonds of alpha-1,4'-D-glucans and transfer the glucan portion with the newly available anomeric carbon to the 4'-position of an alpha-1,4'-D-glucan acceptor. The intramolecular reaction produces a cyclic alpha-1,4'-glucan [Leoni 2021]; starch + maltohexaose -> ? [Ngawiset 2023]; starch + maltopentaose -> ? [Ngawiset 2023]; starch + maltose -> ? [Ngawiset 2023]; starch + maltotetraose -> ? [Ngawiset 2023]; starch + maltotriose -> ? [Ngawiset 2023]; the enzyme produces oligosaccharides with degree of polymerization (DP) of DP19-DP50 from pea starch and of DP22-DP54 from tapioka starch [Krusong 2022]

Protein in Synechocystis sp. PCC 6803: malQ (P72785) [Krusong 2022]
Substrates and products in Synechocystis sp. PCC 6803: the enzyme produces oligosaccharides with degree of polymerization (DP) of DP24-DP284 from sucrose and of DP12-DP36 from corn starch [Krusong 2022]
Specific activity in Synechocystis sp. PCC 6803: 5.84 µmol/min/mg (pH 7.0, 45°C, disproportionation activity) [Krusong 2022]
Function in Synechocystis sp. PCC 6803: evolution (members of 4alphaGTases include amylomaltases from microorganisms and disproportionation enzymes (D-enzymes) from plants and algae, as well as the bacterial cyclodextrin glucanotransferases (CGTases, EC 2.4.1.19). 4alphaGTases belong to the glycoside hydrolase GH13, GH57, and GH77 families as classified by the CAZy database. Pyrobaculum aerophilum amylomaltase belongs to GH77) [Krusong 2022]; physiological function (4-alpha-glucanotransferases (4alphaGTases) catalyze a hydrolysis of an alpha-1,4-linkage and a transfer of a (1,4)-alpha-D-glucan to an acceptor. The intermolecular transglycosylation or disproportionation reaction results in longer chain linear oligosaccharides, while the intramolecular transglycosylation or cyclization reaction produces large-ring cyclodextrins (LR-CDs) or cycloamyloses (CAs), which is a dominant feature in this group. Large-ring cyclodextrin (LR-CD) or cycloamylose (CA) are cyclic (1,4)-alpha-D-glucan polymers consisting of nine or more glucose units, a higher degree of polymerization (DP) than well-known cyclodextrins (alpha-, beta-, and gamma-cyclodextrins (CDs) or CD6, CD7, and CD8). LR-CDs can be produced from starch or linear amylose by an enzymatic reaction of 4alphaGTases, especially the amylomaltases and D-enzymes) [Krusong 2022]
pH optimum in Synechocystis sp. PCC 6803: 7 (disproportionation activity) [Krusong 2022]
Temperature optimum in Synechocystis sp. PCC 6803: 45 °C (disproportionation activity) [Krusong 2022]
Names used in Synechocystis sp. PCC 6803: 4alphaGTase [Krusong 2022]; amylomaltase [Krusong 2022]; MalQ [Krusong 2022]; prokaryotic 4-alpha-glucanotransferase [Krusong 2022]

Protein in Triticum aestivum: wheat [Kakefuda 1989]; cv. Hartog and cv. Axona [Bresolin 2006]
Source tissue in Triticum aestivum: germ [Kakefuda 1989]; endosperm (the enzyme is present in the amyloplast of developing endosperm) [Bresolin 2006]; seed (germinating) [Bresolin 2006]
Subunits in Triticum aestivum: monomer [Bresolin 2006]
Molecular weight in Triticum aestivum: 54000 Da (gel filtration) [Bresolin 2006]
Purification in Triticum aestivum: partial [Bresolin 2006]
Names used in Triticum aestivum: D-enzyme [Bresolin 2006]; disproportionating enzyme [Bresolin 2006]

Protein in Homo sapiens: human [Nakayama 2000]; studied in [Sorndech 2015]
Substrates and products in Homo sapiens: cassava starch + glycosyl acceptor -> maltooligosaccharides [Sorndech 2015]; glycogen + glycosyl acceptor -> maltooligosaccharides [Sorndech 2015]
Source tissue in Homo sapiens: liver [Nakayama 2000]; muscle (skeletal muscle) [Nakayama 2000]
Cloning in Homo sapiens: human glycogen debrancher gene assigned to chromosome 1p21, cloned and expressed in insect cells [Nakayama 2000]
Application in Homo sapiens: medicine (understanding of the molecular basis of Cori's disease) [Nakayama 2000]
Names used in Homo sapiens: (1->4)-alpha-D-glucan:(1->4)-alpha-D-glucan 4-alpha-D-glycosyltransferase [Sorndech 2015]; amylomaltase [Sorndech 2015]

Protein in Saccharophagus degradans: Sde_0986 (Q21M31) [Krusong 2022]
Function in Saccharophagus degradans: evolution (members of 4alphaGTases include amylomaltases from microorganisms and disproportionation enzymes (D-enzymes) from plants and algae, as well as the bacterial cyclodextrin glucanotransferases (CGTases, EC 2.4.1.19). 4alphaGTases belong to the glycoside hydrolase GH13, GH57, and GH77 families as classified by the CAZy database. Pyrobaculum aerophilum amylomaltase belongs to GH77) [Krusong 2022]; physiological function (4-alpha-glucanotransferases (4alphaGTases) catalyze a hydrolysis of an alpha-1,4-linkage and a transfer of a (1,4)-alpha-D-glucan to an acceptor. The intermolecular transglycosylation or disproportionation reaction results in longer chain linear oligosaccharides, while the intramolecular transglycosylation or cyclization reaction produces large-ring cyclodextrins (LR-CDs) or cycloamyloses (CAs), which is a dominant feature in this group. Large-ring cyclodextrin (LR-CD) or cycloamylose (CA) are cyclic (1,4)-alpha-D-glucan polymers consisting of nine or more glucose units, a higher degree of polymerization (DP) than well-known cyclodextrins (alpha-, beta-, and gamma-cyclodextrins (CDs) or CD6, CD7, and CD8). LR-CDs can be produced from starch or linear amylose by an enzymatic reaction of 4alphaGTases, especially the amylomaltases and D-enzymes) [Krusong 2022]
pH optimum in Saccharophagus degradans: 8.5 (disproportionation activity) [Krusong 2022]
Temperature optimum in Saccharophagus degradans: 35 °C (disproportionation activity) [Krusong 2022]
Names used in Saccharophagus degradans: 4alphaGTase [Krusong 2022]; amylomaltase [Krusong 2022]; MalQ [Krusong 2022]; prokaryotic 4-alpha-glucanotransferase [Krusong 2022]; Sde_0986 [Krusong 2022]

Protein in Parageobacillus galactosidasius: A0A226QRS7 (cf. EC 3.2.1.133) [Wu 2021]
Substrates and products in Parageobacillus galactosidasius: beta-cyclodextrin + mangiferin -> glucosyl-alpha-(1->6)-mangiferin + maltosyl-alpha-(1->6)-mangiferin [Wu 2021]; beta-cyclodextrin + puerarin -> ? [Wu 2021]
Inhibitors (-) in Parageobacillus galactosidasius: addition of Mg2+, K+, or EDTA does not significantly affect the activity [Wu 2021]
pH optimum in Parageobacillus galactosidasius: 7 [Wu 2021]
Temperature optimum in Parageobacillus galactosidasius: 65 °C [Wu 2021]
Organic solvents in Parageobacillus galactosidasius: DMSO (10 %, about 60% residual activity) [Wu 2021]
Cloning in Parageobacillus galactosidasius: expression in Escherichia coli [Wu 2021]
Application in Parageobacillus galactosidasius: food industry (transglycosylation product maltosyl-alpha-(1->6)-mangiferin shows 5500fold higher aqueous solubility than mangiferin, and both maltosyl-alpha-(1->6)-mangiferin and glucosyl-alpha-(1->6)-mangiferin exhibits similar 1,1-diphenyl-2-picrylhydrazyl free radical scavenging activities compared to mangiferin) [Wu 2021]

Protein in Corynebacterium glutamicum 534 / Corynebacterium glutamicum BCRC 11384 / Corynebacterium glutamicum CCUG 27702 / Corynebacterium glutamicum JCM 1318 / Corynebacterium glutamicum LMG 3730 / Corynebacterium glutamicum NBRC 12168 / Corynebacterium glutamicum NCIMB 10025 / Corynebacterium glutamicum NRRL B-2784: Cgl2297 (Q8NNA7) [Marecek 2021, Leoni 2021, Ngawiset 2023, Krusong 2022]
Substrates and products in Corynebacterium glutamicum 534 / Corynebacterium glutamicum BCRC 11384 / Corynebacterium glutamicum CCUG 27702 / Corynebacterium glutamicum JCM 1318 / Corynebacterium glutamicum LMG 3730 / Corynebacterium glutamicum NBRC 12168 / Corynebacterium glutamicum NCIMB 10025 / Corynebacterium glutamicum NRRL B-2784: maltose, maltotriose, maltotetraose, and beta-cyclodextrin substrate binding enzyme structures, analysis and docking, overview [Marecek 2021]; amylomaltases (4-alpha-glucanotransferases) are enzymes which can perform a double-step catalytic process, resulting in a transglycosylation reaction. They hydrolyse glucosidic bonds of alpha-1,4'-D-glucans and transfer the glucan portion with the newly available anomeric carbon to the 4'-position of an alpha-1,4'-D-glucan acceptor. The intramolecular reaction produces a cyclic alpha-1,4'-glucan [Leoni 2021]; starch + maltohexaose -> ? [Ngawiset 2023]; starch + maltopentaose -> ? [Ngawiset 2023]; starch + maltose -> ? [Ngawiset 2023]; starch + maltotetraose -> ? [Ngawiset 2023]; starch + maltotriose -> ? [Ngawiset 2023]; the enzyme produces oligosaccharides with degree of polymerization (DP) of DP19-DP50 from pea starch and of DP22-DP54 from tapioka starch [Krusong 2022]

Protein in Kushneria marisflavi: A0A240US28 [Marecek 2021]
Substrates and products in Kushneria marisflavi: maltose, maltotriose, maltotetraose, and beta-cyclodextrin substrate binding enzyme structures, analysis and docking, overview [Marecek 2021]
Function in Kushneria marisflavi: evolution (the enzyme belongs to the glycoside hydrolase family 77, GH77. The N-terminal domains of G77 members may represent a distinct type of starch-binding domain and define a distinct CBM family, which is supported by studying docking of maltooligosaccharides to the N-terminal domain in amylomaltases, representing the four clusters of the phylogenetic tree, preliminary evolutionary distribution of all 100 GH77 amylomaltases into four groups, sequence comparisons, overview) [Marecek 2021]; the amylomaltase from Kushneria marisflavi, a bacterial GH77 member, possesses an N-terminal extension, that forms a distinct immunoglobulin-like fold domain, with unknown function. Molecular docking, overview [Marecek 2021]; physiological function (in general, GH77 4-alpha-glucanotransferases catalyse transfer of a glucan chain from one alpha-1,4-glucan to extend another alpha-1,4-glucan or produce a cyclic alpha-1,4-glucan from a single linear alpha-1,4-glucan chain. The enzyme is also known as amylomaltase in prokaryotes and as disproportionating enzyme in plants) [Marecek 2021]
Cloning in Kushneria marisflavi: gene B9H00_13155, DNA and amino acid sequence determmination and analysis, phylogenetic analysis and tree [Marecek 2021]
Names used in Kushneria marisflavi: amylomaltase [Marecek 2021]; B9H00_13155 [Marecek 2021]; GH77 amylomaltase [Marecek 2021]

Protein in Pelotomaculum thermopropionicum: MalQ (A5D1W1) [Marecek 2021]
Substrates and products in Pelotomaculum thermopropionicum: maltose, maltotriose, maltotetraose, and beta-cyclodextrin substrate binding enzyme structures, analysis and docking, overview [Marecek 2021]
Function in Pelotomaculum thermopropionicum: evolution (the enzyme belongs to the glycoside hydrolase family 77, GH77. The N-terminal domains of G77 members may represent a distinct type of starch-binding domain and define a distinct CBM family, which is supported by studying docking of maltooligosaccharides to the N-terminal domain in amylomaltases, representing the four clusters of the phylogenetic tree, preliminary evolutionary distribution of all 100 GH77 amylomaltases into four groups. sequence comparisons, overview) [Marecek 2021]; the amylomaltase from Pelotomaculum thermopropionicum, a bacterial GH77 member, possesses an N-terminal extension, that forms a distinct immunoglobulin-like fold domain, with unknown function. Molecular docking, overview [Marecek 2021]; physiological function (in general, GH77 4-alpha-glucanotransferases catalyse transfer of a glucan chain from one alpha-1,4-glucan to extend another alpha-1,4-glucan or produce a cyclic alpha-1,4-glucan from a single linear alpha-1,4-glucan chain. The enzyme is also known as amylomaltase in prokaryotes and as disproportionating enzyme in plants) [Marecek 2021]
Cloning in Pelotomaculum thermopropionicum: gene malQ, DNA and amino acid sequence determmination and analysis, phylogenetic analysis and tree [Marecek 2021]
Names used in Pelotomaculum thermopropionicum: amylomaltase [Marecek 2021]; GH77 amylomaltase [Marecek 2021]; MalQ [Marecek 2021]

Protein in Thermotoga neapolitana: studied in [Berezina 1999, Roujeinikova 2002]
Substrates and products in Thermotoga neapolitana: amylopectin + maltopentaose -> maltooligosaccharides [Berezina 1999]; amylose + maltopentaose -> maltooligosaccharides [Berezina 1999]; starch + maltopentaose -> alpha-1,4-D-glucans [Berezina 1999]
Molecular weight in Thermotoga neapolitana: 51900 Da (SDS-PAGE) [Berezina 1999]
pH optimum in Thermotoga neapolitana: 7 [Berezina 1999]
Temperature optimum in Thermotoga neapolitana: 85 °C [Berezina 1999]
Names used in Thermotoga neapolitana: maltodextrin glycosyltransferase [Berezina 1999]

Protein in Pyrobaculum aerophilum IM2: IM2 [Kaper 2005]; PAE1209 (Q8ZXM0) [Leoni 2021, Krusong 2022]
Substrates and products in Pyrobaculum aerophilum IM2: maltoheptaose + maltoheptaose -> D-glucose + maltooligosaccharides [Kaper 2005]; maltohexaose + maltohexaose -> D-glucose + maltooligosaccharides [Kaper 2005]; maltopentaose + maltopentaose -> D-glucose + maltooligosaccharides [Kaper 2005]; maltotetraose + maltotetraose -> D-glucose + maltooligosaccharides [Kaper 2005]; acting on gelatinized food-grade potato starch, PyAMase produced a thermoreversible starch product with gelatin-like properties [Kaper 2005]; amylomaltases (4-alpha-glucanotransferases) are enzymes which can perform a double-step catalytic process, resulting in a transglycosylation reaction. They hydrolyse glucosidic bonds of alpha-1,4'-D-glucans and transfer the glucan portion with the newly available anomeric carbon to the 4'-position of an alpha-1,4'-D-glucan acceptor. The intramolecular reaction produces a cyclic alpha-1,4'-glucan. Kinetic values indicate the maximum efficiency (kcat/Km) for maltotriose, with decreasing values for the other substrates as their length increase [Leoni 2021]

Protein in Escherichia coli ML: studied in [Palmer 1976]; ML [Kaper 2004]
Natural substrates and products in Escherichia coli ML: maltodextrin + maltose -> maltooligosaccharides (catabolic processing of glycogen and maltodextrins) [Palmer 1976]
Substrates and products in Escherichia coli ML: maltodextrin + maltose -> maltooligosaccharides [Palmer 1976]; maltose + (1,4-alpha-glucan)n+1 -> D-glucose + (1,4-alpha-glucan)n+1 [Palmer 1976]; maltose + maltose -> maltotriose + glucose [Palmer 1976]; maltose is inable to serve as a donor substrate, serving only as an acceptor substrate [Palmer 1976]

Protein in Pseudomonas stutzeri NRRL B3389: NRRL B3389 [Schmidt 1979, Kitahata 1989a, Kitahata 1989b]
Natural substrates and products in Pseudomonas stutzeri NRRL B3389: maltopentaose + maltopentaose -> maltooligosaccharides (metabolism of starch in the bacterium) [Kitahata 1989a]
Substrates and products in Pseudomonas stutzeri NRRL B3389: maltose + maltose -> maltotriose + glucose (D-enzyme) [Schmidt 1979]; maltotriose + maltodextrin -> maltose + higher dextrins [Schmidt 1979]; maltotriose + maltodextrin -> maltopentaose + ? (amylomaltase) [Schmidt 1979]; D-enzyme, maltohexaose is no initial substrate [Schmidt 1979]; 2 glycosyltransferases, amylomaltase and D-enzyme [Schmidt 1979]

Protein in Paenibacillus macerans: studied in [Kakefuda 1989, Zehentgruber 2011]
Natural substrates and products in Paenibacillus macerans: maltopentaose + maltopentaose -> maltooligosaccharides (metabolism of starch in the bacterium) [Kakefuda 1989]
Substrates and products in Paenibacillus macerans: dodecyl-beta-maltoside + alpha-cyclodextrin -> dodecyl-beta-maltooctaoside + ? [Zehentgruber 2011]; dodecyl-beta-maltoside + starch -> dodecyl-beta-maltooctaoside + ? (when starch is used as glycosyl donor in the CGTase catalyzed alkyl glycoside elongation reaction, it is important to choose reaction conditions under which the cyclization of starch to alpha-cyclodextrin is efficient, since alpha-cyclodextrin may form low reactivity complexes with dodecyl-beta-maltoside) [Zehentgruber 2011]
KM in Paenibacillus macerans: at 25 mM alpha-cyclodextrin, the reaction rate decreases with increasing dodecyl-beta-maltoside concentration, and when the alpha-cyclodextrin concentration is varied at fixed dodecyl-beta-maltoside concentration, an S shaped curve is obtained [Zehentgruber 2011]; 18 mM for dodecyl-beta-maltoside (pH 5.2, 60°C, 300 mM alpha-cyclodextrin) [Zehentgruber 2011]
Names used in Paenibacillus macerans: CGTase [Zehentgruber 2011]

Protein in Pyrococcus furiosus: studied in [Jeon 1997, Tachibana 1997, Imamura 2003, Tang 2006]
Natural substrates and products in Pyrococcus furiosus: maltopentaose + maltopentaose -> maltooligosaccharides (metabolism of starch in the bacterium) [Tachibana 1997]
Substrates and products in Pyrococcus furiosus: maltotriose + glycosyl acceptor -> D-glucose + maltose + maltotetraose + maltopentaose + maltohexaose [Jeon 1997]; starch + glycosyl acceptor -> D-glucose + maltose + glucan oligosaccharides [Jeon 1997]; cycloamylose + D-glucose -> ? [Tang 2006]
Variants in Pyrococcus furiosus: W229H (kcat/KM value of transglycosylation activity significantly decreases to about 15% of wild-type, kcat/Km value of hydrolysis activity changes little) [Tang 2006]
Names used in Pyrococcus furiosus: 4-alpha-GTase [Tang 2006]

Protein in Therminus sp.: studied in [Rudeekulthamrong 2020]
Substrates and products in Therminus sp.: alpha- and beta-arbutin-alpha-D-glycosides are formed through transglycosylation reactions catalyzed by a recombinant amylomaltase, using tapioca starch and alpha- and beta-arbutin as donor and acceptor molecules, respectively. The glycoside products are isolated and analyzed by HPLC, and two major products are identified by mass spectrometry and nuclear magnetic resonance spectroscopy, namely, alpha-arbutin-alpha-D-glucopyranoside (alpha-Ab-alpha-G1) and alpha-arbutin-alpha-D-maltopyranoside (alpha-Ab-alpha-G2). Both alpha-Ab-alpha-G1 and alpha-Ab-alpha-G2 are more water soluble than alpha-arbutin [Rudeekulthamrong 2020]
Source tissue in Therminus sp.: commercial preparation [Rudeekulthamrong 2020]
Variants in Therminus sp.: optimization of amylomaltase for the synthesis of alpha-arbutin derivatives as tyrosinase inhibitors. Incubation of AMase with the tapioca starch donor and an alpha- or beta-arbutin acceptor yields at least three glycoside products. AMase has higher disproportionation and cyclization activities but lower hydrolysis activity compared to CGTase [Rudeekulthamrong 2020]
Application in Therminus sp.: synthesis (synthesis of alpha-arbutin derivatives as tyrosinase (EC 1.14.18.1) inhibitors by engineered amylomaltase, production features comparison with cyclomaltodextrin glucanotransferase (CGTase, 2.4.1.19), overview. Incubation of AMase with the tapioca starch donor and an alpha- or beta-arbutin acceptor yields at least three glycoside products. AMase has higher disproportionation and cyclization activities but lower hydrolysis activity compared to CGTase) [Rudeekulthamrong 2020]
Names used in Therminus sp.: AMase [Rudeekulthamrong 2020]; amylomaltase [Rudeekulthamrong 2020]

Protein in Solanum lycopersicum: tomato [Lin 1988, Kakefuda 1989]
Substrates and products in Solanum lycopersicum: glucose is the major product of the D-enzyme reaction [Lin 1988]; starch + glucose -> maltotriose + ? [Lin 1988]
Source tissue in Solanum lycopersicum: tuber [Lin 1988, Kakefuda 1989]; fruit [Kakefuda 1989]
pH optimum in Solanum lycopersicum: 5.5 [Lin 1988, Kakefuda 1989]

Protein in Thermotoga maritima MSB8 / DSM 3109 / ATCC 43589: MSB8 [Liebl 1992]
Substrates and products in Thermotoga maritima MSB8 / DSM 3109 / ATCC 43589: maltopentaose + maltopentaose -> new oligosaccharides [Liebl 1992]; maltotetraose + maltopentaose -> maltooligosaccharides [Liebl 1992]; maltose and maltotriose are not disproportionated, glucose does not function as an acceptor sugar in transfer reactions, glucose also never appears as a reaction product [Liebl 1992]; alpha-D-glucose, beta-D-fructose, D-ribose, D-arabinose, D-xylose, isomaltose, D-trehalose, D-cellobiose, lactose, sucrose, raffinose and N-acetyl-D-glucosamine cannot participate as acceptor sugars in glucanosyl transfer from amylose [Liebl 1992]; starch + maltopentaose -> alpha-1,4-D-glucans (starch can serve as acceptor molecule in glycosyl transfer reactions) [Liebl 1992]

Protein in Pyrococcus sp. KOD1: KOD1 [Tachibana 1997]
Substrates and products in Pyrococcus sp. KOD1: maltohexaose + maltotriose -> maltodextrins [Tachibana 1997]; maltopentaose + maltotriose -> maltodextrins [Tachibana 1997]; maltose + maltose -> maltotriose + glucose [Tachibana 1997]; maltotetraose + maltotriose -> maltodextrins [Tachibana 1997]; maltotheptaose + maltotriose -> maltodextrins [Tachibana 1997]

Protein in Rattus norvegicus: studied in [Lees 2004]
Localisation in Rattus norvegicus: sarcoplasmic reticulum [Lees 2004]
Source tissue in Rattus norvegicus: skeletal muscle [Lees 2004]
Subunits in Rattus norvegicus: x * 160000, SDS-PAGE [Lees 2004]
Molecular weight in Rattus norvegicus: 160000 Da (x * 160000, SDS-PAGE) [Lees 2004]
Names used in Rattus norvegicus: glycogen debranching enzyme [Lees 2004]

Protein in Saccharolobus solfataricus P2: gene treX [Kang 2008, Park 2008]
Natural substrates and products in Saccharolobus solfataricus P2: the enzyme is involved in glycogen metabolism by selective cleavage of the outer side chain [Park 2008]
Substrates and products in Saccharolobus solfataricus P2: maltose + beta-cyclodextrin -> 6-O-alpha-maltosyl-beta-cyclodextrin (condensation reaction mechanism, overview; product: mass spectrometric product identification) [Kang 2008]; maltose + maltosyl-beta-cyclodextrin -> ? [Kang 2008]; synthesis of di-O-alpha-maltosyl-beta-cyclodextrin from 6-O-alpha-maltosyl-beta-cyclodextrin via a transglycosylation reaction, TreX transfers the maltosyl residue of a G2-beta-cyclodextrin to another molecule of G2-beta-cyclodextrin by forming an alpha-1,6-glucosidic linkage. TreX shows specificity for a branched glucosyl chain bigger than DP2 and no activity toward glucosyl-beta-cyclodextrin, transglycosylation reaction mechanism, overview [Kang 2008]; the enzyme exhibits hydrolyzing activity toward alpha-1,6-glycosidic linkages of amylopectin, glycogen, pullulan, and other branched substrates, glycogen is the preferred substrate, TreX shows high specificity for hydrolysis of maltohexaosyl alpha-1,6-beta-cyclodextrin, and high activity in 4-alpha-sulfoxide-glucantransferase activity transferring alpha-1,4-glucan oligosaccharides from one chain to another. The enzyme tetramer shows a 4fold higher catalytic activity than the dimer. The enzyme catalyzes intramolecular transglycosylation of maltooligosacchrides, i.e. disproportionation to produce linear alpha-1,4-glucans, as well as intramolecular transglycosylation of glycogen [Park 2008]

Protein in Thermus thermophilus HB8 / ATCC 27634 / DSM 579: malQ (O87172) [Kaper 2007]
Natural substrates and products in Thermus thermophilus HB8 / ATCC 27634 / DSM 579: Thermus thermophilus AMase is among the most efficient 4-alpha-glucanotransferases in the alpha-amylase superfamily [Kaper 2007]
Substrates and products in Thermus thermophilus HB8 / ATCC 27634 / DSM 579: maltoheptaose + maltoheptaose -> ? [Kaper 2007]; maltohexaose + maltohexaose -> ? [Kaper 2007]; maltopentaose + maltopentaose -> ? [Kaper 2007]; substrates are maltooligomers, trimer to heptamer, substrate binding mechanism and structure, modeling. The active site contains at least seven substrate binding sites, subsites -2 and +3 favoring substrate binding and subsites -3 and +2 do not, substrate specificity, overview [Kaper 2007]

References:
[Palmer 1976] Palmer, T.N.; Ryman, B.; Whelan, W.J. The action pattern of amylomaltase from Escherichia coli (1976), Eur. J. Biochem., 69, 105-115.
[Schmidt 1979] Schmidt, J.; John, M. Starch metabolism in Pseudomonas stutzeri. II. Purification and properties of a dextrin glycosyl-transferase (D-enzyme) and amylomaltase (1979), Biochim. Biophys. Acta, 566, 100-114.
[Lin 1988] Lin, T.P.; Preiss, J. Characterization of D-enzyme (4-alpha-glucanotransferase) in Arabidopsis leaf (1988), Plant Physiol., 86, 260-265.
[Kakefuda 1989] Kakefuda, G.; Duke, S.H. Characterization of pea chloroplast D-enzyme (4-alpha-D-glucanotransferase) (1989), Plant Physiol., 91, 136-143.
[Kitahata 1989a] Kitahata, S.; Murakami, H.; Okada, S. Purification and some properties of amylomaltase from Escherichia coli IFO 3806 (1989), Agric. Biol. Chem., 53, 2653-2659.
[Kitahata 1989b] Kitahata, S.; Murakami, H.; Sone, Y.; Misaki, A. The acceptor specificity of amylomaltase from Escherichia coli IFO 3806 (1989), Agric. Biol. Chem., 53, 2661-2666.
[Liebl 1992] Liebl, W.; Feil, R.; Gabelsberger, J.; Kellermann, J.; Schleifer, K.H. Purification and characterization of a novel thermostable 4-alpha-glucanotransferase of Thermotoga maritima cloned in Escherichia coli (1992), Eur. J. Biochem., 207, 81-88.
[Jeon 1997] Jeon, B.S.; Taguchi, H.; Sakai, H.; Ohshima, T.; Wakagi, T.; Matsuzawa, H. 4-alpha-glucanotransferase from the hyperthermophilic archaeon Thermococcus litoralis. Enzyme purification and characterization, and gene cloning, sequencing and expression in Escherichia coli (1997), Eur. J. Biochem., 248, 171-178.
[Tachibana 1997] Tachibana, Y.; Fujiwara, S.; Takagi, M.; Imanaka, T. Cloning and expression of the 4-alpha-glucanotransferase gene from the hyperthermophilic archaeon Pyrococcus sp. KOD1, and characterization of the enzyme (1997), J. Ferment. Bioeng., 83, 540-548.
[Berezina 1999] Berezina, O.V.; Zverlov, V.V.; Lunina, N.A.; Chekanovskaya, L.A.; Dubinia, E.N.; Liebl, W.; Velikodvorskaya, G.A. Gene and properties of thermostable 4-alpha-glucanotransferase of Thermotoga neapolitana (1999), Mol. Biol., 33, 801-806.
[Nakayama 2000] Nakayama, A.; Yamamoto, K.; Tabata, S. High expression of glycogen-debranching enzyme in Escherichia coli and its competent purification method (2000), Protein Expr. Purif., 19, 298-303.
[Roujeinikova 2002] Roujeinikova, A.; Raasch, C.; Sedelnikova, S.; Liebl, W.; Rice, D.W. Crystal structure of Thermotoga maritima 4-alpha-glucanotransferase and its acarbose complex: Implications for substrate specificity and catalysis (2002), J. Mol. Biol., 321, 149-162.
[Imamura 2003] Imamura, H.; Fushinobu, S.; Yamamoto, M.; Kumasaka, T.; Jeon, B.S.; Wakagi, T.; Matsuzawa, H. Crystal structures of 4-alpha-glucanotransferase from Thermococcus litoralis and its complex with an inhibitor (2003), J. Biol. Chem., 278, 19378-19386.
[Lees 2004] Lees, S.J.; Chen, Y.T.; Williams, J.H. Glycogen debranching enzyme is associated with rat skeletal muscle sarcoplasmic reticulum (2004), Acta Physiol. Scand., 181, 239-245.
[Kaper 2005] Kaper, T.; Talik, B.; Ettema, T.J.; Bos, H.; van der Maarel, M.J.; Dijkhuizen, L. Amylomaltase of Pyrobaculum aerophilum IM2 produces thermoreversible starch gels (2005), Appl. Environ. Microbiol., 71, 5098-5106.
[Kaper 2004] Kaper, T.; van der Maarel, M.J.; Euverink, G.J.; Dijkhuizen, L. Exploring and exploiting starch-modifying amylomaltases from thermophiles (2004), Biochem. Soc. Trans., 32, 279-282.
[Tang 2006] Tang, S.Y.; Yang, S.J.; Cha, H.; Woo, E.J.; Park, C.; Park, K.H. Contribution of W229 to the transglycosylation activity of 4-alpha-glucanotransferase from Pyrococcus furiosus (2006), Biochim. Biophys. Acta, 1764, 1633-1638.
[Bresolin 2006] Bresolin, N.S.; Li, Z.; Kosar-Hashemi, B.; Tetlow, I.J.; Chatterjee, M.; Rahman, S.; Morell, M.K.; Howitt, C.A. Characterisation of disproportionating enzyme from wheat endosperm (2006), Planta, 224, 20-31.
[Kang 2008] Kang, H.K.; Cha, H.; Yang, T.J.; Park, J.T.; Lee, S.; Kim, Y.W.; Auh, J.H.; Okada, Y.; Kim, J.W.; Cha, J.; Kim, C.H.; Park, K.H. Enzymatic synthesis of dimaltosyl-beta-cyclodextrin via a transglycosylation reaction using TreX, a Sulfolobus solfataricus P2 debranching enzyme (2008), Biochem. Biophys. Res. Commun., 366, 98-103.
[Park 2008] Park, J.; Park, H.; Kang, H.; Hong, J.; Cha, H.; Woo, E.; Kim, J.; Kim, M.; Boos, W.; Lee, S.; Park, K. Oligomeric and functional properties of a debranching enzyme (TreX) from the archaeon Sulfolobus solfataricus P2 (2008), Biocatal. Biotransform., 26, 76-85.
[Kaper 2007] Kaper, T.; Leemhuis, H.; Uitdehaag, J.C.; van der Veen, B.A.; Dijkstra, B.W.; van der Maarel, M.J.; Dijkhuizen, L. Identification of acceptor substrate binding subsites +2 and +3 in the amylomaltase from Thermus thermophilus HB8 (2007), Biochemistry, 46, 5261-5269.
[Zehentgruber 2011] Zehentgruber, D.; Lundemo, P.; Svensson, D.; Adlercreutz, P. Substrate complexation and aggregation influence the cyclodextrin glycosyltransferase (CGTase) catalyzed synthesis of alkyl glycosides (2011), J. Biotechnol., 155, 232-235.
[Sorndech 2015] Sorndech, W.; Meier. S.; Jansson, A.M.; Sagnelli, D.; Hindsgaul, O.; Tongta, S.; Blennow, A. Synergistic amylomaltase and branching enzyme catalysis to suppress cassava starch digestibility (2015), Carbohydr. Polym., 132, 409-418.
[Tumhom 2018] Tumhom, S.; Krusong, K.; Kidokoro, S.I.; Katoh, E.; Pongsawasdi, P. Significance of H461 at subsite +1 in substrate binding and transglucosylation activity of amylomaltase from Corynebacterium glutamicum (2018), Arch. Biochem. Biophys., 652, 3-8 .
[Wu 2021] Wu, J.; Ding, H.; Wang, T.; Tsai, Y.; Ting, H.; Chang, T. Improving aqueous solubility of natural antioxidant mangiferin through glycosylation by maltogenic amylase from Parageobacillus galactosidasius DSM 18751 (2021), Antioxidants (Basel), 10, 1817.
[Marecek 2021] Marecek, F.; Mller, M.S.; Svensson, B.; Janecek, S. A putative novel starch-binding domain revealed by in silico analysis of the N-terminal domain in bacterial amylomaltases from the family GH77 (2021), 3 Biotech, 11, 229.
[Leoni 2021] Leoni, C.; Gattulli, B.A.R.; Pesole, G.; Ceci, L.R.; Volpicella, M. Amylomaltases in extremophilic microorganisms (2021), Biomolecules, 11, 1335.
[Rudeekulthamrong 2020] Rudeekulthamrong, P.; Kaulpiboon, J. Optimization of amylomaltase for the synthesis of alpha-arbutin derivatives as tyrosinase inhibitors (2020), Carbohydr. Res., 494, 108078.
[Ngawiset 2023] Ngawiset, S.; Ismail, A.; Murakami, S.; Pongsawasdi, P.; Rungrotmongkol, T.; Krusong, K. Identification of crucial amino acid residues involved in large ring cyclodextrin synthesis by amylomaltase from Corynebacterium glutamicum (2023), Comput. Struct. Biotechnol. J., 21, 899-909.
[Krusong 2022] Krusong, K.; Ismail, A.; Wangpaiboon, K.; Pongsawasdi, P. Production of large-ring cyclodextrins by amylomaltases (2022), Molecules, 27, 1446.